References for The Optineurin (OPTN) Family (TC 8.A.157)

Fifita, J.A., K.L. Williams, V. Sundaramoorthy, E.P. Mccann, G.A. Nicholson, J.D. Atkin, and I.P. Blair. (2017). A novel amyotrophic lateral sclerosis mutation in OPTN induces ER stress and Golgi fragmentation in vitro. Amyotroph Lateral Scler Frontotemporal Degener 18: 126-133.
Meng, Q., J. Lv, H. Ge, L. Zhang, F. Xue, Y. Zhu, and P. Liu. (2012). Overexpressed mutant optineurin(E50K) induces retinal ganglion cells apoptosis via the mitochondrial pathway. Mol Biol Rep 39: 5867-5873.
Wen, D., Y. Ji, Y. Li, W. Duan, Y. Wang, Z. Li, M. Tao, and Y. Liu. (2023). OPTN gene therapy increases autophagy and protects mitochondria in SOD1-G93A-expressing transgenic miceĀ and cells. FEBS J. [Epub: Ahead of Print]
Zhang, X., H. Liu, Y. Shi, Z. Liu, Y. Wang, S. Chen, X. Yan, R. Xu, J. Ma, Q. Chen, and S. Guo. (2025). OPTN ameliorates chondrocyte apoptosis in temporomandibular joint osteoarthritis by modulating ER-mitochondria Ca transfer. Int Immunopharmacol 157: 114796.